Olfr390 (MGI:MGI:3030224)
Organism: Mus musculus
Type: Gene Ontology causal activity model

Annotated activities:
- Or1e30 acts causally upstream of or within sensory perception of smell [sequence alignment: PMID 14611657]
- Or1e30 acts causally upstream of or within G protein-coupled receptor signaling pathway [sequence alignment: PMID 14611657]
- Or1e30 has olfactory receptor activity [sequence alignment: PMID 14611657]
Other statements:
- Or1e30 (located in membrane) [sequence alignment: PMID 14611657]